Pathway figure: The flowchart of study
Paper: Dietary Blueberry and Bifidobacteria Attenuate Nonalcoholic Fatty Liver Disease in Rats by Affecting SIRT1-Mediated Signaling Pathway. Tingting Ren, et al. Oxid Med Cell Longev. 2014;2014:469059. PMC4265704, F1

Caption: The flowchart of study. HFD: high-fat diet; NAFLD: nonalcoholic fatty liver disease; CG: a group with normal rats was assigned as a control group; MG: NAFLD model group; SI: SIRT1 RNAi group; BJ: blueberry juice group; BJSI: blueberry juice + SIRT1 RNAi group; BJB: blueberry juice + bifidobacteria group; BJBSI: blueberry juice + bifidobacteria + SIRT1 RNAi group; SOD: superoxide dismutase; GSH: reduced glutathione; AST: aspartate aminotransferase; ALT: alanine aminotransferase; TG: total triglyceride; TC: total cholesterol; HDL-c: high-density lipoprotein-cholesterol; LDL-c: low-density lipoprotein-cholesterol; MDA: malondialdehyde.
